MNXR159129: Lecithin-Cholesterol Acyltransferase, Formation of 1-Eicosatrienoylglycerophosphoethanolamine (Delta 11, 14, 17)

Reaction: Cholesterol ester (from FULLR2) (MNXM10930) + 1-Eicosatrienoylglycerophosphoethanolamine (Delta 11, 14, 17), Lpe (20:3) (MNXM744825) = phosphatidylethanolamine (MNXM115) + cholesterol (MNXM726122)
Not balanced or not checked.

The same reaction in each source database:
- BiGG LCAT40e (Lecithin-Cholesterol Acyltransferase, Formation of 1-Eicosatrienoylglycerophosphoethanolamine (Delta 11, 14, 17)): Cholesterol ester (from FULLR2) + 1-Eicosatrienoylglycerophosphoethanolamine (Delta 11, 14, 17), Lpe (20:3) = Chsterol c + Phosphatidylethanolamine (homo sapiens)
